Causal activity model. Organism: Schizosaccharomyces pombe, Schizosaccharomyces pombe 972h-.

1. mitochondrial transcription factor activity, enabled by mtf1 [biological aspect of ancestor: GO_REF:0000033]
   occurs in: mitochondrial matrix [GO_REF:0000033]
   part of: transcription initiation at mitochondrial promoter [GO_REF:0000033, PMID 21357609]
   directly positively regulates (+) step 4 (rpo41 DNA-directed RNA polymerase activity) [biological aspect of ancestor: GO_REF:0000033]

2. protein complex scaffold activity, enabled by protein
   occurs in: mitochondrial matrix
   part of: mitochondrial polycistronic RNA processing
   is constitutively upstream of step 5 (SPMITNCRNA.01 ribonuclease P activity)

3. mitochondrial transcription factor activity, enabled by cmb1 [sequence orthology: GO_REF:0000024]
   occurs in: mitochondrion [PMID 16823372]
   part of: transcription initiation at mitochondrial promoter [GO_REF:0000024]
   directly positively regulates (+) step 4 (rpo41 DNA-directed RNA polymerase activity) [sequence orthology: GO_REF:0000024]

4. DNA-directed RNA polymerase activity, enabled by rpo41 [biological aspect of ancestor: GO_REF:0000033]
   occurs in: mitochondrial matrix [GO_REF:0000024]
   output: ribonucleic acid
   part of: transcription initiation at mitochondrial promoter [PMID 21357609]
   provides input for step 5 (SPMITNCRNA.01 ribonuclease P activity) [biological aspect of ancestor: GO_REF:0000033]

5. ribonuclease P activity, enabled by SPMITNCRNA.01 [author statement supported by traceable reference: PMID 29954949]
   occurs in: mitochondrial matrix [GO_REF:0000111]
   output: primary_transcript
   part of: mitochondrial polycistronic RNA processing [PMID 29954949]
   provides input for step 12 (trz2 3'-tRNA processing endoribonuclease activity) [author statement supported by traceable reference: PMID 29954949]; step 11 (rrg8 activity) [author statement supported by traceable reference: PMID 29954949]; step 6 (rpm1 exoribonuclease II activity) [author statement supported by traceable reference: PMID 29954949]; step 10 (mrm202 rRNA (uridine-2'-O-ribose)-methyltransferase activity) [author statement supported by traceable reference: PMID 29954949]

6. exoribonuclease II activity, enabled by rpm1 [sequence orthology: GO_REF:0000024]
   occurs in: mitochondrial matrix [GO_REF:0000024]
   output: SPMIT.04.1; SPMIT.05.1; SPMIT.07.1; SPMIT.09.1; SPMIT.10.1; SPMIT.11.1; SPMIT.01.1; SPMITNCRNA.01; SPRRNA.01
   part of: mitochondrial mRNA 3'-end processing [PMID 18304578]
   is constitutively upstream of step 9 (mss116 RNA helicase activity); step 8 (mss116 RNA helicase activity) [sequence orthology: GO_REF:0000024]
   provides input for step 7 (rpm2 RNA helicase activity) [sequence orthology: GO_REF:0000024]

7. RNA helicase activity, enabled by rpm2 [sequence similarity: GO_REF:0000024]
   occurs in: mitochondrial matrix [GO_REF:0000024]
   part of: mitochondrial mRNA 3'-end processing [PMID 18304578]

8. RNA helicase activity, enabled by mss116 [sequence similarity: GO_REF:0000024]
   SPMIT.01.1 => SPMIT.02.1 + SPMIT.03.1
   occurs in: mitochondrial matrix [GO_REF:0000024]
   part of: mitochondrial mRNA processing [GO_REF:0000024]

9. RNA helicase activity, enabled by mss116 [sequence similarity: GO_REF:0000024]
   SPMIT.05.1 => SPMIT.06.1
   occurs in: mitochondrial matrix [GO_REF:0000024]
   part of: mitochondrial mRNA processing [GO_REF:0000024]

10. rRNA (uridine-2'-O-ribose)-methyltransferase activity, enabled by mrm202 [biological aspect of ancestor, sequence similarity: GO_REF:0000024, GO_REF:0000033]
   input: SPRRNA.01
   occurs in: mitochondrion [GO_REF:0000033]
   part of: mitochondrial RNA metabolic process [GO_REF:0000036]

11. activity of rrg8 [no data found: GO_REF:0000015]
   occurs in: mitochondrion [GO_REF:0000024]
   part of: mitochondrial tRNA 5'-end processing [GO_REF:0000024]

12. 3'-tRNA processing endoribonuclease activity, enabled by trz2 [biological aspect of ancestor, direct assay, mutant phenotype: GO_REF:0000033, PMID 21208191, PMID 23928301]
   occurs in: mitochondrion [GO_REF:0000033, PMID 21208191]
   output: mRNA; tRNA
   part of: mitochondrial polycistronic RNA processing [PMID 23928301]
   provides input for step 13 (cca1 CC tRNA cytidylyltransferase activity) [biological aspect of ancestor, direct assay, mutant phenotype: GO_REF:0000033, PMID 21208191, PMID 23928301]

13. CC tRNA cytidylyltransferase activity, enabled by cca1 [biological aspect of ancestor, direct assay: GO_REF:0000033, PMID 30528393]
   occurs in: mitochondrial matrix [GO_REF:0000111]
   part of: mitochondrial tRNA 3'-end processing [PMID 30528393]
   provides input for step 14 (cca2 ATP:3'-cytidine-cytidine-tRNA adenylyltransferase activity) [biological aspect of ancestor, direct assay: GO_REF:0000033, PMID 30528393]

14. ATP:3'-cytidine-cytidine-tRNA adenylyltransferase activity, enabled by cca2 [biological aspect of ancestor, direct assay: GO_REF:0000033, PMID 30528393]
   occurs in: mitochondrial matrix [GO_REF:0000111]
   part of: mitochondrial tRNA 3'-end processing [PMID 30528393]

Gene products: SPMIT.01.1, SPMIT.02.1, SPMIT.03.1, SPMIT.04.1, SPMIT.05.1, SPMIT.06.1, SPMIT.07.1, SPMIT.09.1, SPMIT.10.1, SPMIT.11.1, SPMITNCRNA.01, SPRRNA.01, cca1, cca2, cmb1, mrm202, mss116, mtf1, rpm1, rpm2, rpo41, rrg8, trz2

Model: mitochondrial transcription (GO:0006390), mitochondrial polycistronic RNA processing, mitochondrial mRNA processing (GO:0090615) (GO:0140040)